Transformation of drug-sensitive cells into DTP cells under continuous therapy: Initial drug exposure generates a small, slow-cycling drug-tolerant persister (DTP) subpopulation within a heterogeneous tumor
Drug-tolerant persister cells in head and neck squamous cell carcinoma: Molecular mechanisms and therapeutic opportunities. Hang Huong Ling, et al. Transl Oncol. 2026 Jan;63(NA). PMC12607055, F4

Transformation of drug-sensitive cells into DTP cells under continuous therapy: Initial drug exposure generates a small, slow-cycling drug-tolerant persister (DTP) subpopulation within a heterogeneous tumor. With sustained dosing (doxycycline), DTP cells expand and become less affected by treatment. Prolonged pressure allows a fraction of DTPs to acquire fixed resistance via secondary mutations, gene copy-number gains, or pathway rewiring, enabling therapeutic escape. Clarifying this trajectory is key to designing schedules and agents that prevent persistence and delay resistance

Candidate Homo sapiens genes, from OCR of the figure and alias matching: CCT4, SRPRB, WARS1, ATN1, HARS1, SRSF5, HGS
